MNXR202369: guanidinopropionase

Reaction: urea + taurine = taurocyamine + H2O
Mass and charge balanced.
EC numbers: 3.5.3.17 (guanidinopropionase)

The same reaction in each source database:
- Rhea 75931: taurocyamine + H2O = urea + taurine
